Reaction: 2 reduced [rubredoxin] + NADP(+) = 2 oxidized [rubredoxin] + NADPH
Not balanced or not checked.
Compounds:
- reduced [rubredoxin] (MNXM1090034; rheaG:10302)
- NADP(+) (MNXM5; chebi:58349), C21H25N7O17P3, charge -3, SMILES NC(=O)C1=CC=C[N+]([C@@H]2O[C@H](COP(=O)([O-])OP(=O)([O-])OC[C@H]3O[C@@H](N4C=NC5=C4N=CN=C5N)[C@H](OP(=O)([O-])[O-])[C@@H]3O)[C@@H](O)[C@H]2O)=C1
- oxidized [rubredoxin] (MNXM1090035; rheaG:10303)
- NADPH (MNXM738702; chebi:57783), C21H26N7O17P3, charge -4, SMILES NC(=O)C1=CN([C@@H]2O[C@H](COP(=O)([O-])OP(=O)([O-])OC[C@H]3O[C@@H](N4C=NC5=C4N=CN=C5N)[C@H](OP(=O)([O-])[O-])[C@@H]3O)[C@@H](O)[C@H]2O)C=CC1

The same reaction in each source database:
- Rhea: 2 reduced [rubredoxin] + NADP(+) + H(+) = 2 oxidized [rubredoxin] + NADPH

Names: rubredoxin--NAD(P)(+) reductase
EC numbers: 1.18.1.4 (rubredoxin--NAD(P)(+) reductase)
Source identifiers: Rhea 13949
MetaNetX MNXR165637
